voglibose
Rattus norvegicus, Comparative Toxicogenomics Database, MeSH C102817

Voglibose results in increased activity of protein:
- Alpi, Treh (PMID 12560160)

Voglibose results in decreased secretion of protein:
- Ins1 (PMID 12560160)

Voglibose results in decreased activity of protein:
- Si (PMID 12560160)
